Pathway figure: Proposed schematic diagram of RLIP76 role in angiogenesis
Paper: A potential function of RLIP76 in the ovarian corpus luteum. Dody Houston Billhaq, et al. J Ovarian Res. 2019;12:34. PMC6474048, F2

Caption: The proposed schematic diagram of RLIP76 role in angiogenesis. In response to pro-angiogenic factors stimulation, RLIP76 mainly participates in mediating the activation of PI3K/Akt signaling pathway that induces further activation of HIF-1. The activation of HIF-1 is required for promoting the VEGF expression that is essential for angiogenesis and cell migration and spreading. In addition, RLIP76 actively participates in regulating Rac1 and Arf6 signaling pathway that heavily contributes to cell spreading and migration. Thus, RLIP76 plays an important role as a critical link in a small GTPases downstream effect in response to membrane transduction of pro-angiogenic factors in which is vital for tumor angiogenesis
